Possible Homo sapiens genes, matched automatically to the figure's text: RNF43, ZNRF3, TNKS, APC, RHO, RAC1, CTNNB1, PORCN, LEF1, GSK3B, RYK

Caption: Canonical and noncanonical Wnt signaling pathways. The canonical Wnt pathway is activated by the binding of a Wnt ligands to a frizzled (FZD) family receptor and co-receptor LRP5 or LRP6, which recruits disheveled (Dvl), consequently inactivating the destruction complex composed of APC, GSK3β, and axin. This inactivation prevents β-catenin from proteasomal degradation and allows for the accumulation of β-catenin, which then enters the nucleus. There, it binds to transcription factor TCF or LEF and initiates the transcription of target genes. Tankyrases (TNKSs) also promote signaling by targeting axin for degradation. Moreover, when R-spondin binds to LGR4 or LGR5, RNF43, and ZNRF3, it is not capable of targeting FZD family receptors for degradation and enhances Wnt signaling. There are various inhibitors of the Wnt signaling pathway, particularly those targeting Wnt ligands, Dvl, TNKS, β-catenin, and PORCN, which are highlighted in red; bars indicate the inhibitory effect. In the absence of Wnt ligands, the destruction complex becomes active and starts the proteasomal degradation of β-catenin. Proteins RNF43 and ZNRF3 also inhibit the binding of FZD and target it for degradation. The noncanonical Wnt–PCP pathway is triggered by Wnt ligands that increase the heterodimerization of a receptor-like tyrosine kinase (RYK) and tyrosine kinase–like orphan receptor (ROR). The binding to the receptor activates the Dvl protein and downstream signaling, for instance, DAAM activates GTPases Rho and ROCK, whereas the activation of c-Jun N-terminal kinase (JNK) by Rac is independent of DAAM. They collectively regulate cell polarity and migration and have also been implicated in cancer. The Wnt–Ca2+pathway is activated by ligand Wnt, which raises the intracellular Ca2+ levels and generates inositol 1,4,5-triphosphate-3 (IP3). The Ca2+ levels increase and switch on downstream Ca2+-dependent enzymes such as calmodulin-dependent protein kinase (CaMKII), calcineurin, and protein kinase C (PKC). As a consequence, CaMKII and PKC phosphorylate nuclear factor of activated T cells (NFAT) and activate the expression of target genes. Protein symbols and abbreviations: APC, adenomatous polyposis coli protein; AP-1, activator protein 1; DKK1, dickkopf related protein 1; ER, endoplasmic reticulum; GSK3β, glycogen synthase kinase 3β; LEF1, lymphoid enhancer-binding factor 1; LRP, lipoprotein receptor-related protein; LGR4/5, Leucine-rich-repeat–containing G protein–coupled receptor 4 or 5; NLK, Nemo like kinase; RNF43, Ring finger protein 43; and ZNRF3, zinc ring finger 3.
Paper: Wnt Signaling in the Regulation of Immune Cell and Cancer Therapeutics. Muhammad Haseeb, et al. Cells. 2019 Nov;8(11):1380. PMC6912555, F1
Pathway figure: Canonical and noncanonical Wnt signaling pathways
